Ortholog: MFS transporter, DHA1 family, multidrug resistance protein
KEGG ortholog K08162
Symbol: mdtH

Functional classification
* KEGG Orthology (KO) > Brite Hierarchies > Protein families: signaling and cellular processes > Transporters
* Transporters > Major facilitator superfamily (MFS) > Drug transporters > Drug:H+ antiporter-1 (12 spanner) (DHA1) family

Genes in model organisms
* Escherichia coli K-12 MG1655: mdtH
* Mycobacterium tuberculosis H37Rv: Rv0849

Cross-references
* COG: COG2270
* TC: 2.A.1.2.21

References
* Nishino K and Yamaguchi A. Analysis of a complete library of putative drug transporter genes in Escherichia coli. J Bacteriol 183:5803-12 (2001) PMID:11566977
